# Parathyroid hormone-related protein (gene PTHLH, UniProt P12272, HMDBP02119, locus 12p12.1-p11.2); also called Osteostatin, PLP, PTH-rP, PTHrP, PTHrP[1-36], PTHrP[107-139], PTHrP[38-94], Parathyroid hormone-like protein

Organism: Homo sapiens
Location: Nucleus; Cytoplasm; Secreted
General function: Involved in hormone activity
Specific function: Osteostatin is a potent inhibitor of osteoclastic bone resorption
Domains: Parathyroid (PF01279)

## Associated metabolites
Calcium

## Gene Ontology
Component: extracellular region
Function: hormone activity; receptor binding; protein binding; binding

## References
PMID 15489334, PMID 16959974, PMID 3616618, PMID 2829195, PMID 2708388, PMID 3290897, PMID 2744490, PMID 2885845, PMID 2928340, PMID 1915066, PMID 1954916, PMID 9144344, PMID 9048639, PMID 12852260, PMID 11401507, PMID 12538599, PMID 10050767, PMID 12504010